5-10-Methenyltetrahydrofolate (cpd00347) in ModelSEED biochemistry

formula C20H20N7O6, charge -1, mass 454.0; SMILES Nc1nc2c(c(=O)[nH]1)N1C=[N+](c3ccc(C(=O)N[C@@H](CCC(=O)[O-])C(=O)[O-])cc3)C[C@H]1CN2; InChIKey MEANFMOQMXYMCT-OLZOCXBDSA-M

Synonyms: 5,10-Methenyltetrahydrofolate; 5,10-methenyl-H4PteGlu1; 5,10-methenyl-THF; 5,10-methenyl-THF mono-L-glutamate; 5,10-methenyltetrahydrofolate; 5,10-methenyltetrahydrofolate mono-L-glutamate; CH-THF; CH-THF mono-L-glutamate

KEGG C00445; MetaCyc 5-10-METHENYL-THF; ChEBI 57455; BiGG methf

Formed in:
- NAD + 5-10-Methylenetetrahydrofolate <=> NADH + 5-10-Methenyltetrahydrofolate (rxn00906, EC 1.5.1.15)
- NADP + 5-10-Methylenetetrahydrofolate <=> NADPH + 5-10-Methenyltetrahydrofolate (rxn00907, EC 1.5.1.5)
- ATP + 5-Formyltetrahydrofolate => ADP + Phosphate + 5-10-Methenyltetrahydrofolate (rxn01653, EC 6.3.3.2)
- 2 H+ + Tetrahydrofolate + N-Formyl-GAR <=> H2O + 5-10-Methenyltetrahydrofolate + GAR (rxn03005, EC 2.1.2.2)
- H+ [inside] + 5-10-Methenyltetrahydrofolate [inside] <=> H+ [outside] + 5-10-Methenyltetrahydrofolate [outside] (rxn34390)
- 5-10-Methenyltetrahydrofolate [inside] <=> 5-10-Methenyltetrahydrofolate [outside] (rxn34467)
Consumed in:
- H2O + 5-10-Methenyltetrahydrofolate <=> H+ + 10-Formyltetrahydrofolate (rxn01211, EC 3.5.4.9)
- H2O + 5-10-Methenyltetrahydrofolate <=> H+ + 5-Formyltetrahydrofolate (rxn01652, EC 2.1.2.10)
- NH3 + 5-10-Methenyltetrahydrofolate => 2 H+ + 5-Formiminotetrahydrofolate (rxn01654, EC 4.3.1.4)
- 5-10-Methenyltetrahydrofolate => 5-Formyltetrahydrofolate (rxn30866)